PHF14 (PHD finger protein 14)
Signalling relations curated in SPIKE. Organism: Homo sapiens.

- Upstream: ATR regulates (effect not stated) PHF14 by phosphorylation. Stokes et al (Comb Lab) [Stokes 2007, PMID 18077418]
- Upstream: ATM regulates (effect not stated) PHF14 by phosphorylation [Matsuoka 2007, PMID 17525332]